Chst12, carbohydrate (chondroitin 4) sulfotransferase 12 (Rattus norvegicus)

Lipid-related gene in the LIPID MAPS Proteome Database (LMP013243). Gene ID 304322. UniProt Q498S0.

Map Location: 12q11
KEGG pathways: Glycosaminoglycan biosynthesis - chondroitin sulfate / dermatan sulfate
Reactome pathways: Chondroitin sulfate biosynthesis; Chondroitin sulfate/dermatan sulfate metabolism; Disease; Glycogen storage diseases; Glycosaminoglycan metabolism; Metabolism; Metabolism of carbohydrates; MPS I - Hurler syndrome; MPS II - Hunter syndrome; MPS IIIA - Sanfilippo syndrome A; MPS IIIB - Sanfilippo syndrome B; MPS IIIC - Sanfilippo syndrome C; MPS IIID - Sanfilippo syndrome D; MPS IV - Morquio syndrome A; MPS IV - Morquio syndrome B; MPS IX - Natowicz syndrome; MPS VII - Sly syndrome; MPS VI - Maroteaux-Lamy syndrome; Mucopolysaccharidoses; Myoclonic epilepsy of Lafora
GO function: chondroitin 4-sulfotransferase activity (IEA)
GO process: carbohydrate biosynthetic process (IEA); chondroitin sulfate biosynthetic process (IEA); dermatan sulfate biosynthetic process (IEA)
GO component: integral component of membrane (IEA)
Domains: Carbohydrate sulfotransferase-related; Sulfotransferase